Curated chemical-gene interactions, Comparative Toxicogenomics Database
Organism: Homo sapiens

The compound results in decreased expression of mRNA:
- CDKN1A, EI24, MDM2, TP53I3 (PMID 14555708)

The compound results in increased expression of protein:
- CDKN1A, TP53 (PMID 12618886)

The compound results in decreased phosphorylation of protein:
- CDK1 (PMID 16628227)

The compound results in increased localization of protein:
- RELA (PMID 10590050)

The compound results in increased activity of protein:
- TP53 (PMID 16628227)

Interactions in context:
- [the compound co-treated with Doxorubicin] results in increased expression of BAX mRNA (PMID 15985719)
- [the compound co-treated with Doxorubicin] results in decreased expression of BCL2 mRNA (PMID 15985719)
- [the compound co-treated with Doxorubicin] results in increased activity of CASP3 protein (PMID 15985719)
- the compound inhibits the reaction [Idarubicin results in increased activity of CASP3 protein] (PMID 18438337)
- the compound promotes the reaction [Idarubicin results in increased activity of CASP3 protein] (PMID 18438337)
- olomoucine inhibits the reaction [TP53 protein promotes the reaction [the compound results in decreased phosphorylation of CDK1 protein]] (PMID 16628227)
- TP53 protein promotes the reaction [the compound results in decreased phosphorylation of CDK1 protein] (PMID 16628227)
- [the compound co-treated with TP53] results in increased expression of MYC mRNA (PMID 14555708)
- the compound inhibits the reaction [Lipopolysaccharides results in increased phosphorylation of MYL2 protein] (PMID 19010997)
- the compound inhibits the reaction [Lipopolysaccharides results in increased phosphorylation of NFKBIA protein] (PMID 19010997)
- the compound inhibits the reaction [Lipopolysaccharides results in increased phosphorylation of RELA protein] (PMID 19010997)
- TP53 affects the susceptibility to the compound (PMID 12618886)

Effects on cell and tissue processes:
- the compound inhibits the reaction [Idarubicin results in increased apoptotic DNA fragmentation], in Lymphocytes, Cells, Cultured (PMID 18438337)
- the compound inhibits the reaction [TP53 results in increased apoptotic DNA fragmentation], in Bone Marrow, Myeloid Cells, Cell Line, Tumor (PMID 14555708)
- the compound inhibits the reaction [TP53 results in increased apoptotic DNA fragmentation], in K562 Cells (PMID 14555708)
- the compound promotes the reaction [Idarubicin results in increased apoptotic DNA fragmentation], in K562 Cells (PMID 18438337)
- the compound inhibits the reaction [CISCA protocol results in increased apoptotic process], in Blood, Lymphocytes (PMID 10353617)
- the compound inhibits the reaction [Idarubicin results in increased apoptotic process], in Lymphocytes, Cells, Cultured (PMID 18438337)
- the compound inhibits the reaction [TP53 results in increased apoptotic process], in Bone Marrow, Myeloid Cells, Cell Line, Tumor (PMID 14555708)
- the compound inhibits the reaction [TP53 results in increased apoptotic process], in K562 Cells (PMID 14555708)
- the compound promotes the reaction [Idarubicin results in increased apoptotic process], in K562 Cells (PMID 18438337)
- the compound results in decreased apoptotic process, in Fetal Blood (PMID 10590050)
- the compound results in decreased apoptotic process, in Lymphocytes (PMID 20699603)
- the compound results in increased apoptotic process, in Lung, Tumor Cells, Cultured (PMID 16628227)
- the compound results in increased apoptotic process, in HL-60 Cells (PMID 15363124)
- the compound results in increased apoptotic process, in HCT116 Cells (PMID 12618886)
- olomoucine inhibits the reaction [the compound results in increased apoptotic process], in Lung, Tumor Cells, Cultured (PMID 16628227)
- olomoucine inhibits the reaction [[TP53 co-treated with the compound] results in increased apoptotic process], in Lung, Tumor Cells, Cultured (PMID 16628227)
- TP53 affects the reaction [the compound results in increased apoptotic process], in HCT116 Cells (PMID 12618886)
- [TP53 co-treated with the compound] results in increased apoptotic process, in Lung, Tumor Cells, Cultured (PMID 16628227)
- the compound results in decreased cell cycle, in HL-60 Cells (PMID 15363124)
- the compound results in decreased cell cycle, in HCT116 Cells (PMID 12618886)
- TP53 promotes the reaction [the compound results in decreased cell cycle], in HCT116 Cells (PMID 12618886)
- the compound promotes the reaction [Paclitaxel results in increased cell death], in HCT116 Cells (PMID 12618886)
- TP53 inhibits the reaction [the compound promotes the reaction [Paclitaxel results in increased cell death]], in HCT116 Cells (PMID 12618886)
- the compound results in decreased cell population proliferation, in Lung, Tumor Cells, Cultured (PMID 16628227)
- the compound results in decreased cell population proliferation, in HL-60 Cells (PMID 15363124)
- olomoucine inhibits the reaction [TP53 promotes the reaction [the compound results in decreased cell population proliferation]], in Lung, Tumor Cells, Cultured (PMID 16628227)
- TP53 promotes the reaction [the compound results in decreased cell population proliferation], in Lung, Tumor Cells, Cultured (PMID 16628227)
- the compound inhibits the reaction [Idarubicin results in increased DNA catabolic process], in Lymphocytes, Cells, Cultured (PMID 18438337)
- the compound promotes the reaction [Idarubicin results in increased DNA catabolic process], in K562 Cells (PMID 18438337)

Compound: Amifostine (MeSH D004999)
